AMP biosynthesis via de novo pathway in Populus trichocarpa (Western balsam poplar) (Populus balsamifera subsp. trichocarpa)

Class: Purine metabolism

Sub-pathway: AMP from IMP
Step 1 of 2: Adenylosuccinate synthetase, chloroplastic, gene PURA, UniProt B9IJ21, EC 6.3.4.4
  IMP + L-aspartate + GTP = N(6)-(1,2-dicarboxyethyl)-AMP + GDP + phosphate + 2 H(+) [RHEA:15753]
  Cofactors: Mg(2+)
  Location: Plastid, chloroplast
  Evidence for the pathway: by sequence model
